pectolinarigenin
Mus musculus, Comparative Toxicogenomics Database, MeSH C528671

Effects on cell and tissue processes:
- pectolinarigenin inhibits the reaction [[Cisplatin affects creatinine metabolic process] which results in increased abundance of Creatinine], in Serum (PMID 37057715)
